Type: peptide

Targets:
RXFP1 [RXFP1] (agonist, full agonist; pKd 9.1; human; PMID 15649866)
RXFP2 [RXFP2] (agonist, full agonist; pKi 7.9; human; PMID 15649866)

Ligand: relaxin